OR14A16 (Homo sapiens): relations recorded in Comparative Toxicogenomics Database
This database curates links between chemicals and genes. Its gene-to-gene pairs are inferred by rule, often only because both genes are linked to the same chemical, so the cited papers may not show a direct effect.

OR14A16 is affected by CGP 52608 [PMID 28238834]; benzo[a]pyrene [PMID 27901495]; disodium selenite [PMID 18175754].
OR14A16 is in a complex with RORA.